Curated chemical-gene interactions, Comparative Toxicogenomics Database (part 3 of 7)
Organism: Homo sapiens

- [NOG protein co-treated with the compound co-treated with dorsomorphin co-treated with 4-(5-benzo(1,3)dioxol-5-yl-4-pyridin-2-yl-1H-imidazol-2-yl)benzamide] results in increased expression of F2RL2 mRNA (PMID 27188386)
- [NOG protein co-treated with the compound co-treated with dorsomorphin co-treated with 4-(5-benzo(1,3)dioxol-5-yl-4-pyridin-2-yl-1H-imidazol-2-yl)benzamide] results in increased expression of F5 mRNA (PMID 27188386)
- [NOG protein co-treated with the compound co-treated with dorsomorphin co-treated with 4-(5-benzo(1,3)dioxol-5-yl-4-pyridin-2-yl-1H-imidazol-2-yl)benzamide] results in increased expression of FABP6 mRNA (PMID 27188386)
- [NOG protein co-treated with the compound co-treated with dorsomorphin co-treated with 4-(5-benzo(1,3)dioxol-5-yl-4-pyridin-2-yl-1H-imidazol-2-yl)benzamide] results in increased expression of FAM110C mRNA (PMID 27188386)
- [NOG protein co-treated with the compound co-treated with dorsomorphin co-treated with 4-(5-benzo(1,3)dioxol-5-yl-4-pyridin-2-yl-1H-imidazol-2-yl)benzamide] results in decreased expression of FAM124A mRNA (PMID 27188386)
- [NOG protein co-treated with the compound co-treated with dorsomorphin co-treated with 4-(5-benzo(1,3)dioxol-5-yl-4-pyridin-2-yl-1H-imidazol-2-yl)benzamide] results in decreased expression of FAM149A mRNA (PMID 27188386)
- [NOG protein co-treated with the compound co-treated with dorsomorphin co-treated with 4-(5-benzo(1,3)dioxol-5-yl-4-pyridin-2-yl-1H-imidazol-2-yl)benzamide] results in increased expression of FAM219A mRNA (PMID 27188386)
- [NOG protein co-treated with the compound co-treated with dorsomorphin co-treated with 4-(5-benzo(1,3)dioxol-5-yl-4-pyridin-2-yl-1H-imidazol-2-yl)benzamide] results in decreased expression of FANK1 mRNA (PMID 27188386)
- [NOG protein co-treated with the compound co-treated with dorsomorphin co-treated with 4-(5-benzo(1,3)dioxol-5-yl-4-pyridin-2-yl-1H-imidazol-2-yl)benzamide] results in decreased expression of FAT3 mRNA (PMID 27188386)
- [NOG protein co-treated with the compound co-treated with dorsomorphin co-treated with 4-(5-benzo(1,3)dioxol-5-yl-4-pyridin-2-yl-1H-imidazol-2-yl)benzamide] results in decreased expression of FBF1 mRNA (PMID 27188386)
- [NOG protein co-treated with the compound co-treated with dorsomorphin co-treated with 4-(5-benzo(1,3)dioxol-5-yl-4-pyridin-2-yl-1H-imidazol-2-yl)benzamide] results in increased expression of FBLIM1 mRNA (PMID 27188386)
- [NOG protein co-treated with the compound co-treated with dorsomorphin co-treated with 4-(5-benzo(1,3)dioxol-5-yl-4-pyridin-2-yl-1H-imidazol-2-yl)benzamide] results in decreased expression of FBXL14 mRNA (PMID 27188386)
- [NOG protein co-treated with the compound co-treated with dorsomorphin co-treated with 4-(5-benzo(1,3)dioxol-5-yl-4-pyridin-2-yl-1H-imidazol-2-yl)benzamide] results in decreased expression of FBXL17 mRNA (PMID 27188386)
- [NOG protein co-treated with the compound co-treated with dorsomorphin co-treated with 4-(5-benzo(1,3)dioxol-5-yl-4-pyridin-2-yl-1H-imidazol-2-yl)benzamide] results in decreased expression of FBXO3 mRNA (PMID 27188386)
- [NOG protein co-treated with the compound co-treated with dorsomorphin co-treated with 4-(5-benzo(1,3)dioxol-5-yl-4-pyridin-2-yl-1H-imidazol-2-yl)benzamide] results in decreased expression of FBXO9 mRNA (PMID 27188386)
- [NOG protein co-treated with the compound co-treated with dorsomorphin co-treated with 4-(5-benzo(1,3)dioxol-5-yl-4-pyridin-2-yl-1H-imidazol-2-yl)benzamide] results in decreased expression of FDFT1 mRNA (PMID 27188386)
- [NOG protein co-treated with the compound co-treated with dorsomorphin co-treated with 4-(5-benzo(1,3)dioxol-5-yl-4-pyridin-2-yl-1H-imidazol-2-yl)benzamide] results in increased expression of FECH mRNA (PMID 27188386)
- [NOG protein co-treated with the compound co-treated with dorsomorphin co-treated with 4-(5-benzo(1,3)dioxol-5-yl-4-pyridin-2-yl-1H-imidazol-2-yl)benzamide] results in decreased expression of FEZ1 mRNA (PMID 27188386)
- [NOG protein co-treated with the compound co-treated with dorsomorphin co-treated with 4-(5-benzo(1,3)dioxol-5-yl-4-pyridin-2-yl-1H-imidazol-2-yl)benzamide] results in decreased expression of FEZF2 mRNA (PMID 27188386)
- [NOG protein co-treated with the compound co-treated with dorsomorphin co-treated with 4-(5-benzo(1,3)dioxol-5-yl-4-pyridin-2-yl-1H-imidazol-2-yl)benzamide] results in decreased expression of FGF9 mRNA (PMID 27188386)
- [NOG protein co-treated with the compound co-treated with dorsomorphin co-treated with 4-(5-benzo(1,3)dioxol-5-yl-4-pyridin-2-yl-1H-imidazol-2-yl)benzamide] results in decreased expression of FHOD3 mRNA (PMID 27188386)
- [NOG protein co-treated with the compound co-treated with dorsomorphin co-treated with 4-(5-benzo(1,3)dioxol-5-yl-4-pyridin-2-yl-1H-imidazol-2-yl)benzamide] results in decreased expression of FILIP1 mRNA (PMID 27188386)
- [NOG protein co-treated with the compound co-treated with dorsomorphin co-treated with 4-(5-benzo(1,3)dioxol-5-yl-4-pyridin-2-yl-1H-imidazol-2-yl)benzamide] results in decreased expression of FJX1 mRNA (PMID 27188386)
- [NOG protein co-treated with the compound co-treated with dorsomorphin co-treated with 4-(5-benzo(1,3)dioxol-5-yl-4-pyridin-2-yl-1H-imidazol-2-yl)benzamide] results in increased expression of FOS mRNA (PMID 27188386)
- [NOG protein co-treated with the compound co-treated with dorsomorphin co-treated with 4-(5-benzo(1,3)dioxol-5-yl-4-pyridin-2-yl-1H-imidazol-2-yl)benzamide] results in increased expression of FOSL1 mRNA (PMID 27188386)
- [NOG protein co-treated with the compound co-treated with dorsomorphin co-treated with 4-(5-benzo(1,3)dioxol-5-yl-4-pyridin-2-yl-1H-imidazol-2-yl)benzamide] results in increased expression of FOSL2 mRNA (PMID 27188386)
- [NOG protein co-treated with the compound co-treated with dorsomorphin co-treated with 4-(5-benzo(1,3)dioxol-5-yl-4-pyridin-2-yl-1H-imidazol-2-yl)benzamide] results in increased expression of FOXC1 mRNA (PMID 27188386)
- [NOG protein co-treated with the compound co-treated with dorsomorphin co-treated with 4-(5-benzo(1,3)dioxol-5-yl-4-pyridin-2-yl-1H-imidazol-2-yl)benzamide] results in decreased expression of FRMD3 mRNA (PMID 27188386)
- [NOG protein co-treated with the compound co-treated with dorsomorphin co-treated with 4-(5-benzo(1,3)dioxol-5-yl-4-pyridin-2-yl-1H-imidazol-2-yl)benzamide] results in decreased expression of FRZB mRNA (PMID 27188386)
- [NOG protein co-treated with the compound co-treated with dorsomorphin co-treated with 4-(5-benzo(1,3)dioxol-5-yl-4-pyridin-2-yl-1H-imidazol-2-yl)benzamide] results in increased expression of FTH1 mRNA (PMID 27188386)
- [NOG protein co-treated with the compound co-treated with dorsomorphin co-treated with 4-(5-benzo(1,3)dioxol-5-yl-4-pyridin-2-yl-1H-imidazol-2-yl)benzamide] results in increased expression of FTL mRNA (PMID 27188386)
- [NOG protein co-treated with the compound co-treated with dorsomorphin co-treated with 4-(5-benzo(1,3)dioxol-5-yl-4-pyridin-2-yl-1H-imidazol-2-yl)benzamide] results in increased expression of FTX mRNA (PMID 27188386)
- Fucose analog inhibits the reaction [the compound results in decreased activity of FUT8 protein] (PMID 12770769)
- Guanosine Diphosphate inhibits the reaction [the compound results in decreased activity of FUT8 protein] (PMID 12770769)
- [NOG protein co-treated with the compound co-treated with dorsomorphin co-treated with 4-(5-benzo(1,3)dioxol-5-yl-4-pyridin-2-yl-1H-imidazol-2-yl)benzamide] results in decreased expression of FUT8 mRNA (PMID 27188386)
- [NOG protein co-treated with the compound co-treated with dorsomorphin co-treated with 4-(5-benzo(1,3)dioxol-5-yl-4-pyridin-2-yl-1H-imidazol-2-yl)benzamide] results in decreased expression of GABRA5 mRNA (PMID 27188386)
- [NOG protein co-treated with the compound co-treated with dorsomorphin co-treated with 4-(5-benzo(1,3)dioxol-5-yl-4-pyridin-2-yl-1H-imidazol-2-yl)benzamide] results in increased expression of GABRB3 mRNA (PMID 27188386)
- [NOG protein co-treated with the compound co-treated with dorsomorphin co-treated with 4-(5-benzo(1,3)dioxol-5-yl-4-pyridin-2-yl-1H-imidazol-2-yl)benzamide] results in increased expression of GADD45A mRNA (PMID 27188386)
- [NOG protein co-treated with the compound co-treated with dorsomorphin co-treated with 4-(5-benzo(1,3)dioxol-5-yl-4-pyridin-2-yl-1H-imidazol-2-yl)benzamide] results in increased expression of GADD45B mRNA (PMID 27188386)
- [NOG protein co-treated with the compound co-treated with dorsomorphin co-treated with 4-(5-benzo(1,3)dioxol-5-yl-4-pyridin-2-yl-1H-imidazol-2-yl)benzamide] results in decreased expression of GAL mRNA (PMID 27188386)
- [NOG protein co-treated with the compound co-treated with dorsomorphin co-treated with 4-(5-benzo(1,3)dioxol-5-yl-4-pyridin-2-yl-1H-imidazol-2-yl)benzamide] results in decreased expression of GALNT10 mRNA (PMID 27188386)
- [NOG protein co-treated with the compound co-treated with dorsomorphin co-treated with 4-(5-benzo(1,3)dioxol-5-yl-4-pyridin-2-yl-1H-imidazol-2-yl)benzamide] results in decreased expression of GALNT14 mRNA (PMID 27188386)
- [NOG protein co-treated with the compound co-treated with dorsomorphin co-treated with 4-(5-benzo(1,3)dioxol-5-yl-4-pyridin-2-yl-1H-imidazol-2-yl)benzamide] results in increased expression of GALNT3 mRNA (PMID 27188386)
- [NOG protein co-treated with the compound co-treated with dorsomorphin co-treated with 4-(5-benzo(1,3)dioxol-5-yl-4-pyridin-2-yl-1H-imidazol-2-yl)benzamide] results in increased expression of GARS1 mRNA (PMID 27188386)
- [NOG protein co-treated with the compound co-treated with dorsomorphin co-treated with 4-(5-benzo(1,3)dioxol-5-yl-4-pyridin-2-yl-1H-imidazol-2-yl)benzamide] results in decreased expression of GAS1 mRNA (PMID 27188386)
- [NOG protein co-treated with the compound co-treated with dorsomorphin co-treated with 4-(5-benzo(1,3)dioxol-5-yl-4-pyridin-2-yl-1H-imidazol-2-yl)benzamide] results in increased expression of GATA2 mRNA (PMID 27188386)
- [NOG protein co-treated with the compound co-treated with dorsomorphin co-treated with 4-(5-benzo(1,3)dioxol-5-yl-4-pyridin-2-yl-1H-imidazol-2-yl)benzamide] results in increased expression of GATA3 mRNA (PMID 27188386)
- [NOG protein co-treated with the compound co-treated with dorsomorphin co-treated with 4-(5-benzo(1,3)dioxol-5-yl-4-pyridin-2-yl-1H-imidazol-2-yl)benzamide] results in increased expression of GCLC mRNA (PMID 27188386)
- [NOG protein co-treated with the compound co-treated with dorsomorphin co-treated with 4-(5-benzo(1,3)dioxol-5-yl-4-pyridin-2-yl-1H-imidazol-2-yl)benzamide] results in increased expression of GCLM mRNA (PMID 27188386)
- [NOG protein co-treated with the compound co-treated with dorsomorphin co-treated with 4-(5-benzo(1,3)dioxol-5-yl-4-pyridin-2-yl-1H-imidazol-2-yl)benzamide] results in decreased expression of GCNT1 mRNA (PMID 27188386)
- [NOG protein co-treated with the compound co-treated with dorsomorphin co-treated with 4-(5-benzo(1,3)dioxol-5-yl-4-pyridin-2-yl-1H-imidazol-2-yl)benzamide] results in increased expression of GDF15 mRNA (PMID 27188386)
- [NOG protein co-treated with the compound co-treated with dorsomorphin co-treated with 4-(5-benzo(1,3)dioxol-5-yl-4-pyridin-2-yl-1H-imidazol-2-yl)benzamide] results in decreased expression of GEMIN8 mRNA (PMID 27188386)
- [NOG protein co-treated with the compound co-treated with dorsomorphin co-treated with 4-(5-benzo(1,3)dioxol-5-yl-4-pyridin-2-yl-1H-imidazol-2-yl)benzamide] results in decreased expression of GFRA1 mRNA (PMID 27188386)
- [NOG protein co-treated with the compound co-treated with dorsomorphin co-treated with 4-(5-benzo(1,3)dioxol-5-yl-4-pyridin-2-yl-1H-imidazol-2-yl)benzamide] results in increased expression of GINS4 mRNA (PMID 27188386)
- [NOG protein co-treated with the compound co-treated with dorsomorphin co-treated with 4-(5-benzo(1,3)dioxol-5-yl-4-pyridin-2-yl-1H-imidazol-2-yl)benzamide] results in decreased expression of GLIS3 mRNA (PMID 27188386)
- [NOG protein co-treated with the compound co-treated with dorsomorphin co-treated with 4-(5-benzo(1,3)dioxol-5-yl-4-pyridin-2-yl-1H-imidazol-2-yl)benzamide] results in increased expression of GLS mRNA (PMID 27188386)
- [NOG protein co-treated with the compound co-treated with dorsomorphin co-treated with 4-(5-benzo(1,3)dioxol-5-yl-4-pyridin-2-yl-1H-imidazol-2-yl)benzamide] results in decreased expression of GLUD2 mRNA (PMID 27188386)
- [NOG protein co-treated with the compound co-treated with dorsomorphin co-treated with 4-(5-benzo(1,3)dioxol-5-yl-4-pyridin-2-yl-1H-imidazol-2-yl)benzamide] results in decreased expression of GNAS-AS1 mRNA (PMID 27188386)
- [NOG protein co-treated with the compound co-treated with dorsomorphin co-treated with 4-(5-benzo(1,3)dioxol-5-yl-4-pyridin-2-yl-1H-imidazol-2-yl)benzamide] results in decreased expression of GNG8 mRNA (PMID 27188386)
- [NOG protein co-treated with the compound co-treated with dorsomorphin co-treated with 4-(5-benzo(1,3)dioxol-5-yl-4-pyridin-2-yl-1H-imidazol-2-yl)benzamide] results in increased expression of GOLGA8H mRNA (PMID 27188386)
- [NOG protein co-treated with the compound co-treated with dorsomorphin co-treated with 4-(5-benzo(1,3)dioxol-5-yl-4-pyridin-2-yl-1H-imidazol-2-yl)benzamide] results in increased expression of GPAT3 mRNA (PMID 27188386)
- [NOG protein co-treated with the compound co-treated with dorsomorphin co-treated with 4-(5-benzo(1,3)dioxol-5-yl-4-pyridin-2-yl-1H-imidazol-2-yl)benzamide] results in decreased expression of GPM6B mRNA (PMID 27188386)
- [NOG protein co-treated with the compound co-treated with dorsomorphin co-treated with 4-(5-benzo(1,3)dioxol-5-yl-4-pyridin-2-yl-1H-imidazol-2-yl)benzamide] results in increased expression of GPNMB mRNA (PMID 27188386)
- [NOG protein co-treated with the compound co-treated with dorsomorphin co-treated with 4-(5-benzo(1,3)dioxol-5-yl-4-pyridin-2-yl-1H-imidazol-2-yl)benzamide] results in decreased expression of GPX1 mRNA (PMID 27188386)
- [NOG protein co-treated with the compound co-treated with dorsomorphin co-treated with 4-(5-benzo(1,3)dioxol-5-yl-4-pyridin-2-yl-1H-imidazol-2-yl)benzamide] results in decreased expression of GRAMD1C mRNA (PMID 27188386)
- [NOG protein co-treated with the compound co-treated with dorsomorphin co-treated with 4-(5-benzo(1,3)dioxol-5-yl-4-pyridin-2-yl-1H-imidazol-2-yl)benzamide] results in increased expression of GREM1 mRNA (PMID 27188386)
- [NOG protein co-treated with the compound co-treated with dorsomorphin co-treated with 4-(5-benzo(1,3)dioxol-5-yl-4-pyridin-2-yl-1H-imidazol-2-yl)benzamide] results in increased expression of GRHL3 mRNA (PMID 27188386)
- [NOG protein co-treated with the compound co-treated with dorsomorphin co-treated with 4-(5-benzo(1,3)dioxol-5-yl-4-pyridin-2-yl-1H-imidazol-2-yl)benzamide] results in decreased expression of GRIA3 mRNA (PMID 27188386)
- [NOG protein co-treated with the compound co-treated with dorsomorphin co-treated with 4-(5-benzo(1,3)dioxol-5-yl-4-pyridin-2-yl-1H-imidazol-2-yl)benzamide] results in decreased expression of GRIN2A mRNA (PMID 27188386)
- [NOG protein co-treated with the compound co-treated with dorsomorphin co-treated with 4-(5-benzo(1,3)dioxol-5-yl-4-pyridin-2-yl-1H-imidazol-2-yl)benzamide] results in decreased expression of GRM3 mRNA (PMID 27188386)
- [NOG protein co-treated with the compound co-treated with dorsomorphin co-treated with 4-(5-benzo(1,3)dioxol-5-yl-4-pyridin-2-yl-1H-imidazol-2-yl)benzamide] results in increased expression of GSR mRNA (PMID 27188386)
- [NOG protein co-treated with the compound co-treated with dorsomorphin co-treated with 4-(5-benzo(1,3)dioxol-5-yl-4-pyridin-2-yl-1H-imidazol-2-yl)benzamide] results in decreased expression of GTF2H1 mRNA (PMID 27188386)
- [NOG protein co-treated with the compound co-treated with dorsomorphin co-treated with 4-(5-benzo(1,3)dioxol-5-yl-4-pyridin-2-yl-1H-imidazol-2-yl)benzamide] results in decreased expression of GUCY1A2 mRNA (PMID 27188386)
- [NOG protein co-treated with the compound co-treated with dorsomorphin co-treated with 4-(5-benzo(1,3)dioxol-5-yl-4-pyridin-2-yl-1H-imidazol-2-yl)benzamide] results in increased expression of GUSBP4 mRNA (PMID 27188386)
- [NOG protein co-treated with the compound co-treated with dorsomorphin co-treated with 4-(5-benzo(1,3)dioxol-5-yl-4-pyridin-2-yl-1H-imidazol-2-yl)benzamide] results in decreased expression of H2BC21 mRNA (PMID 27188386)
- [NOG protein co-treated with the compound co-treated with dorsomorphin co-treated with 4-(5-benzo(1,3)dioxol-5-yl-4-pyridin-2-yl-1H-imidazol-2-yl)benzamide] results in decreased expression of H2BC5 mRNA (PMID 27188386)
- [NOG protein co-treated with the compound co-treated with dorsomorphin co-treated with 4-(5-benzo(1,3)dioxol-5-yl-4-pyridin-2-yl-1H-imidazol-2-yl)benzamide] results in decreased expression of H3C10 mRNA (PMID 27188386)
- [NOG protein co-treated with the compound co-treated with dorsomorphin co-treated with 4-(5-benzo(1,3)dioxol-5-yl-4-pyridin-2-yl-1H-imidazol-2-yl)benzamide] results in increased expression of HACD1 mRNA (PMID 27188386)
- [NOG protein co-treated with the compound co-treated with dorsomorphin co-treated with 4-(5-benzo(1,3)dioxol-5-yl-4-pyridin-2-yl-1H-imidazol-2-yl)benzamide] results in increased expression of HAPLN1 mRNA (PMID 27188386)
- [NOG protein co-treated with the compound co-treated with dorsomorphin co-treated with 4-(5-benzo(1,3)dioxol-5-yl-4-pyridin-2-yl-1H-imidazol-2-yl)benzamide] results in decreased expression of HEG1 mRNA (PMID 27188386)
- [NOG protein co-treated with the compound co-treated with dorsomorphin co-treated with 4-(5-benzo(1,3)dioxol-5-yl-4-pyridin-2-yl-1H-imidazol-2-yl)benzamide] results in increased expression of HERC5 mRNA (PMID 27188386)
- [NOG protein co-treated with the compound co-treated with dorsomorphin co-treated with 4-(5-benzo(1,3)dioxol-5-yl-4-pyridin-2-yl-1H-imidazol-2-yl)benzamide] results in increased expression of HERPUD1 mRNA (PMID 27188386)
- [NOG protein co-treated with the compound co-treated with dorsomorphin co-treated with 4-(5-benzo(1,3)dioxol-5-yl-4-pyridin-2-yl-1H-imidazol-2-yl)benzamide] results in decreased expression of HES1 mRNA (PMID 27188386)
- [NOG protein co-treated with the compound co-treated with dorsomorphin co-treated with 4-(5-benzo(1,3)dioxol-5-yl-4-pyridin-2-yl-1H-imidazol-2-yl)benzamide] results in decreased expression of HES5 mRNA (PMID 27188386)
- [NOG protein co-treated with the compound co-treated with dorsomorphin co-treated with 4-(5-benzo(1,3)dioxol-5-yl-4-pyridin-2-yl-1H-imidazol-2-yl)benzamide] results in decreased expression of HIF3A mRNA (PMID 27188386)
- [NOG protein co-treated with the compound co-treated with dorsomorphin co-treated with 4-(5-benzo(1,3)dioxol-5-yl-4-pyridin-2-yl-1H-imidazol-2-yl)benzamide] results in decreased expression of HLA-DOA mRNA (PMID 27188386)
- [NOG protein co-treated with the compound co-treated with dorsomorphin co-treated with 4-(5-benzo(1,3)dioxol-5-yl-4-pyridin-2-yl-1H-imidazol-2-yl)benzamide] results in decreased expression of HMGCLL1 mRNA (PMID 27188386)
- [NOG protein co-treated with the compound co-treated with dorsomorphin co-treated with 4-(5-benzo(1,3)dioxol-5-yl-4-pyridin-2-yl-1H-imidazol-2-yl)benzamide] results in decreased expression of HMGCS1 mRNA (PMID 27188386)
- [NOG protein co-treated with the compound co-treated with dorsomorphin co-treated with 4-(5-benzo(1,3)dioxol-5-yl-4-pyridin-2-yl-1H-imidazol-2-yl)benzamide] results in increased expression of HMOX1 mRNA (PMID 27188386)
- [NOG protein co-treated with the compound co-treated with dorsomorphin co-treated with 4-(5-benzo(1,3)dioxol-5-yl-4-pyridin-2-yl-1H-imidazol-2-yl)benzamide] results in increased expression of HNRNPA2B1 mRNA (PMID 27188386)
- [NOG protein co-treated with the compound co-treated with dorsomorphin co-treated with 4-(5-benzo(1,3)dioxol-5-yl-4-pyridin-2-yl-1H-imidazol-2-yl)benzamide] results in increased expression of HNRNPL mRNA (PMID 27188386)
- [NOG protein co-treated with the compound co-treated with dorsomorphin co-treated with 4-(5-benzo(1,3)dioxol-5-yl-4-pyridin-2-yl-1H-imidazol-2-yl)benzamide] results in decreased expression of HOPX mRNA (PMID 27188386)
- [NOG protein co-treated with the compound co-treated with dorsomorphin co-treated with 4-(5-benzo(1,3)dioxol-5-yl-4-pyridin-2-yl-1H-imidazol-2-yl)benzamide] results in decreased expression of HPS3 mRNA (PMID 27188386)
- [NOG protein co-treated with the compound co-treated with dorsomorphin co-treated with 4-(5-benzo(1,3)dioxol-5-yl-4-pyridin-2-yl-1H-imidazol-2-yl)benzamide] results in increased expression of HRH3 mRNA (PMID 27188386)
- [NOG protein co-treated with the compound co-treated with dorsomorphin co-treated with 4-(5-benzo(1,3)dioxol-5-yl-4-pyridin-2-yl-1H-imidazol-2-yl)benzamide] results in increased expression of HRK mRNA (PMID 27188386)
- [NOG protein co-treated with the compound co-treated with dorsomorphin co-treated with 4-(5-benzo(1,3)dioxol-5-yl-4-pyridin-2-yl-1H-imidazol-2-yl)benzamide] results in decreased expression of HS3ST3B1 mRNA (PMID 27188386)
- [NOG protein co-treated with the compound co-treated with dorsomorphin co-treated with 4-(5-benzo(1,3)dioxol-5-yl-4-pyridin-2-yl-1H-imidazol-2-yl)benzamide] results in decreased expression of HSD17B8 mRNA (PMID 27188386)
- [NOG protein co-treated with the compound co-treated with dorsomorphin co-treated with 4-(5-benzo(1,3)dioxol-5-yl-4-pyridin-2-yl-1H-imidazol-2-yl)benzamide] results in increased expression of HSPA12A mRNA (PMID 27188386)
- [NOG protein co-treated with the compound co-treated with dorsomorphin co-treated with 4-(5-benzo(1,3)dioxol-5-yl-4-pyridin-2-yl-1H-imidazol-2-yl)benzamide] results in increased expression of HSPA1A mRNA (PMID 27188386)
- [NOG protein co-treated with the compound co-treated with dorsomorphin co-treated with 4-(5-benzo(1,3)dioxol-5-yl-4-pyridin-2-yl-1H-imidazol-2-yl)benzamide] results in increased expression of HSPA1L mRNA (PMID 27188386)
- [NOG protein co-treated with the compound co-treated with dorsomorphin co-treated with 4-(5-benzo(1,3)dioxol-5-yl-4-pyridin-2-yl-1H-imidazol-2-yl)benzamide] results in increased expression of HSPA4L mRNA (PMID 27188386)
- [NOG protein co-treated with the compound co-treated with dorsomorphin co-treated with 4-(5-benzo(1,3)dioxol-5-yl-4-pyridin-2-yl-1H-imidazol-2-yl)benzamide] results in increased expression of HSPA6 mRNA (PMID 27188386)
- [NOG protein co-treated with the compound co-treated with dorsomorphin co-treated with 4-(5-benzo(1,3)dioxol-5-yl-4-pyridin-2-yl-1H-imidazol-2-yl)benzamide] results in increased expression of HSPD1 mRNA (PMID 27188386)
- [NOG protein co-treated with the compound co-treated with dorsomorphin co-treated with 4-(5-benzo(1,3)dioxol-5-yl-4-pyridin-2-yl-1H-imidazol-2-yl)benzamide] results in increased expression of HSPH1 mRNA (PMID 27188386)
- [NOG protein co-treated with the compound co-treated with dorsomorphin co-treated with 4-(5-benzo(1,3)dioxol-5-yl-4-pyridin-2-yl-1H-imidazol-2-yl)benzamide] results in increased expression of HTATIP2 mRNA (PMID 27188386)
- [NOG protein co-treated with the compound co-treated with dorsomorphin co-treated with 4-(5-benzo(1,3)dioxol-5-yl-4-pyridin-2-yl-1H-imidazol-2-yl)benzamide] results in decreased expression of HTRA1 mRNA (PMID 27188386)
- [NOG protein co-treated with the compound co-treated with dorsomorphin co-treated with 4-(5-benzo(1,3)dioxol-5-yl-4-pyridin-2-yl-1H-imidazol-2-yl)benzamide] results in decreased expression of HYCC1 mRNA (PMID 27188386)
- [NOG protein co-treated with the compound co-treated with dorsomorphin co-treated with 4-(5-benzo(1,3)dioxol-5-yl-4-pyridin-2-yl-1H-imidazol-2-yl)benzamide] results in increased expression of ICAM1 mRNA (PMID 27188386)
- [NOG protein co-treated with the compound co-treated with dorsomorphin co-treated with 4-(5-benzo(1,3)dioxol-5-yl-4-pyridin-2-yl-1H-imidazol-2-yl)benzamide] results in decreased expression of ICE2 mRNA (PMID 27188386)
- [NOG protein co-treated with the compound co-treated with dorsomorphin co-treated with 4-(5-benzo(1,3)dioxol-5-yl-4-pyridin-2-yl-1H-imidazol-2-yl)benzamide] results in increased expression of ICOSLG mRNA (PMID 27188386)
- [NOG protein co-treated with the compound co-treated with dorsomorphin co-treated with 4-(5-benzo(1,3)dioxol-5-yl-4-pyridin-2-yl-1H-imidazol-2-yl)benzamide] results in increased expression of ID1 mRNA (PMID 27188386)
- [NOG protein co-treated with the compound co-treated with dorsomorphin co-treated with 4-(5-benzo(1,3)dioxol-5-yl-4-pyridin-2-yl-1H-imidazol-2-yl)benzamide] results in increased expression of IER2 mRNA (PMID 27188386)
- [NOG protein co-treated with the compound co-treated with dorsomorphin co-treated with 4-(5-benzo(1,3)dioxol-5-yl-4-pyridin-2-yl-1H-imidazol-2-yl)benzamide] results in increased expression of IER3 mRNA (PMID 27188386)
- [NOG protein co-treated with the compound co-treated with dorsomorphin co-treated with 4-(5-benzo(1,3)dioxol-5-yl-4-pyridin-2-yl-1H-imidazol-2-yl)benzamide] results in increased expression of IFRD1 mRNA (PMID 27188386)
- [NOG protein co-treated with the compound co-treated with dorsomorphin co-treated with 4-(5-benzo(1,3)dioxol-5-yl-4-pyridin-2-yl-1H-imidazol-2-yl)benzamide] results in decreased expression of IFT70A mRNA (PMID 27188386)
- [NOG protein co-treated with the compound co-treated with dorsomorphin co-treated with 4-(5-benzo(1,3)dioxol-5-yl-4-pyridin-2-yl-1H-imidazol-2-yl)benzamide] results in decreased expression of IGDCC3 mRNA (PMID 27188386)
- [NOG protein co-treated with the compound co-treated with dorsomorphin co-treated with 4-(5-benzo(1,3)dioxol-5-yl-4-pyridin-2-yl-1H-imidazol-2-yl)benzamide] results in decreased expression of IGFBP3 mRNA (PMID 27188386)
- [NOG protein co-treated with the compound co-treated with dorsomorphin co-treated with 4-(5-benzo(1,3)dioxol-5-yl-4-pyridin-2-yl-1H-imidazol-2-yl)benzamide] results in decreased expression of IGFBP5 mRNA (PMID 27188386)
- [NOG protein co-treated with the compound co-treated with dorsomorphin co-treated with 4-(5-benzo(1,3)dioxol-5-yl-4-pyridin-2-yl-1H-imidazol-2-yl)benzamide] results in decreased expression of IGSF5 mRNA (PMID 27188386)
- [NOG protein co-treated with the compound co-treated with dorsomorphin co-treated with 4-(5-benzo(1,3)dioxol-5-yl-4-pyridin-2-yl-1H-imidazol-2-yl)benzamide] results in decreased expression of IL1RAPL1 mRNA (PMID 27188386)

Compound: p-Chloromercuribenzoic Acid (MeSH D020245)
